Reaction: Na(+) (MNXM27) [side 1] + L-methionine (MNXM738804) [side 1] + L-tryptophan (MNXM741553) [side 2] = Na(+) (MNXM27) [side 2] + L-methionine (MNXM738804) [side 2] + L-tryptophan (MNXM741553) [side 1]
Mass and charge balanced. Transport between compartments.
Compounds:
- Na(+) (MNXM27; chebi:29101), Na, charge 1, SMILES [Na+]
- L-methionine (MNXM738804; chebi:57844), C5H11NO2S, charge 0, SMILES CSCC[C@H]([NH3+])C(=O)[O-]
- L-tryptophan (MNXM741553; chebi:57912), C11H12N2O2, charge 0, SMILES [NH3+][C@@H](CC1=CNC2=C1C=CC=C2)C(=O)[O-]

The same reaction in each source database:
- BiGG: L-Methionine [cytosol] + Sodium [cytosol] + L-Tryptophan [extracellular] = L-Tryptophan [cytosol] + L-Methionine [extracellular] + Sodium [extracellular]
- VMH: Sodium [extracellular] + L-tryptophan [cytosol] + L-methionine [extracellular] => Sodium [cytosol] + L-methionine [cytosol] + L-tryptophan [extracellular]

Names: Y+LAT2 Utilized transport

Source identifiers: BiGG r1736, VMH r1736
MetaNetX MNXR105663
